Archaeosine-tRNA biosynthesis in Thermococcus kodakarensis (strain ATCC BAA-918 / JCM 12380 / KOD1) (Pyrococcus kodakaraensis (strain KOD1))

Class: tRNA modification

Member: Archaeosine synthase subunit beta, gene TK1135, UniProt Q5JE80, EC 4.3.2.-
  7-N-[(5S)-5-amino-5-carboxypentyl]formamidino-7-deazaguanosine(15) in tRNA + S-adenosyl-L-methionine => archaeosine(15) in tRNA + L-1-piperideine-6-carboxylate + 5'-deoxyadenosine + L-methionine + 2 H(+) [RHEA:63220] PMID:31740832
  Cofactors: [4Fe-4S] cluster
  Function: Radical SAM enzyme involved in the synthesis of archaeosine, a modified nucleoside present in the dihydrouridine loop (D-loop) of archaeal tRNAs. Catalyzes the cleavage of the C(epsilon)-N bond of the lysine moiety of q0kN15-tRNA, leading to the formation of archaeosine at position 15 in tRNAs.
  Evidence for the pathway: experimental (PMID:31740832)
Member: Archaeosine synthase subunit alpha, gene arcS (TK2156), UniProt Q5JHG7, EC 4.3.3.-
  7-cyano-7-carbaguanosine(15) in tRNA + L-lysine => 7-N-[(5S)-5-amino-5-carboxypentyl]formamidino-7-deazaguanosine(15) in tRNA [RHEA:63216] PMID:31740832
  Function: Functions in the biosynthesis of archaeosine, a modified nucleoside present in the dihydrouridine loop (D-loop) of archaeal tRNAs. Catalyzes the addition of L-lysine to the cyano group of 7-cyano-7-deazaguanine (preQ0)-modified tRNAs at position 15, to generate q0kN15-tRNA, a q0N lysine adduct identified as 7-N-[(5S)-5-amino-5-carboxypentyl]formamidino-7-deazaguanosine.
  Evidence for the pathway: experimental (PMID:31740832)
Member: tRNA-guanine(15) transglycosylase, gene tgtA (TK0760), UniProt Q5JHC0, EC 2.4.2.48
  guanosine(15) in tRNA + 7-cyano-7-carbaguanine = 7-cyano-7-carbaguanosine(15) in tRNA + guanine [RHEA:43164]
  Cofactors: Zn(2+)
  Function: Exchanges the guanine residue with 7-cyano-7-deazaguanine (preQ0) at position 15 in the dihydrouridine loop (D-loop) of archaeal tRNAs.
  Evidence for the pathway: by sequence model
